Proposed synthesis pathway for the 2′-deoxy-7-deazaguanine modifications identified in this study
7-Deazaguanine modifications protect phage DNA from host restriction systems. Geoffrey Hutinet, et al. Nat Commun. 2019;10:5442. PMC6884629, F6

Proposed synthesis pathway for the 2′-deoxy-7-deazaguanine modifications identified in this study. The percentages of modifications identified for each phage are shown in boxes next to the modification of interest. Protein names in green are the reactions identified in this study. In red are the proposed reactions. Molecule abbreviations: guanosine tri-phosphate (GTP), 7-cyano-7-deazaguanine (preQ0), 2′-deoxy-7-cyano-7-deazaguanosine (dPreQ0), guanine (G), 2′-deoxyguanosine (dG), 2′-deoxy-7-aminomethyl-7-deazaguanosine (dPreQ1), 2′-deoxy-7-amido-7-deazaguanosine (dADG), and 2′-deoxyarchaeaosine (dG+).
